Equation: beta-D-GlcA-(1->2)-alpha-D-Man-(1->3)-beta-D-Glc-(1->4)-alpha-D-Glc-di-trans,octa-cis-undecaprenyl diphosphate + GDP-alpha-D-mannose = beta-D-Man-(1->4)-beta-D-GlcA-(1->2)-alpha-D-Man-(1->3)-beta-D-Glc-(1->4)-alpha-D-Glc-di-trans,octa-cis-undecaprenyl diphosphate + GDP + H(+)
Left side:
- beta-D-GlcA-(1->2)-alpha-D-Man-(1->3)-beta-D-Glc-(1->4)-alpha-D-Glc-di-trans,octa-cis-undecaprenyl diphosphate [β-D-GlcA-(1→2)-α-D-Man-(1→3)-β-D-Glc-(1→4)-α-D-Glc-1-diphospho-ditrans,polycis-undecaprenol(3−)]: CHEBI:61227; formula C79H127O28P2, charge -3; SMILES CC(C)=CCC/C(C)=C/CC/C(C)=C/CC/C(C)=C\CC/C(C)=C\CC/C(C)=C\CC/C(C)=C\CC/C(C)=C\CC/C(C)=C\CC/C(C)=C\CC/C(C)=C\COP(=O)([O-])OP(=O)([O-])O[C@H]1O[C@H](CO)[C@@H](O[C@@H]2O[C@H](CO)[C@@H](O)[C@H](O[C@H]3O[C@H](CO)[C@@H](O)[C@H](O)[C@@H]3O[C@@H]3O[C@H](C(=O)[O-])[C@@H](O)[C@H](O)[C@H]3O)[C@H]2O)[C@H](O)[C@H]1O
- GDP-alpha-D-mannose [GDP-α-D-mannose(2−)]: CHEBI:57527; formula C16H23N5O16P2, charge -2; SMILES Nc1nc2c(ncn2[C@@H]2O[C@H](COP(=O)([O-])OP(=O)([O-])O[C@H]3O[C@H](CO)[C@@H](O)[C@H](O)[C@@H]3O)[C@@H](O)[C@H]2O)c(=O)[nH]1
Right side:
- beta-D-Man-(1->4)-beta-D-GlcA-(1->2)-alpha-D-Man-(1->3)-beta-D-Glc-(1->4)-alpha-D-Glc-di-trans,octa-cis-undecaprenyl diphosphate [β-D-Man-(1→4)-β-D-GlcA-(1→2)-α-D-Man-(1→3)-β-D-Glc-(1→4)-α-D-Glc-1-diphospho-ditrans,polycis-undecaprenol(3−)]: CHEBI:61230; formula C85H137O33P2, charge -3; SMILES CC(C)=CCC/C(C)=C/CC/C(C)=C/CC/C(C)=C\CC/C(C)=C\CC/C(C)=C\CC/C(C)=C\CC/C(C)=C\CC/C(C)=C\CC/C(C)=C\CC/C(C)=C\COP(=O)([O-])OP(=O)([O-])O[C@H]1O[C@H](CO)[C@@H](O[C@@H]2O[C@H](CO)[C@@H](O)[C@H](O[C@H]3O[C@H](CO)[C@@H](O)[C@H](O)[C@@H]3O[C@@H]3O[C@H](C(=O)[O-])[C@@H](O[C@@H]4O[C@H](CO)[C@@H](O)[C@H](O)[C@@H]4O)[C@H](O)[C@H]3O)[C@H]2O)[C@H](O)[C@H]1O
- GDP [GDP(3−)]: CHEBI:58189; formula C10H12N5O11P2, charge -3; SMILES Nc1nc2c(ncn2[C@@H]2O[C@H](COP(=O)([O-])OP(=O)([O-])[O-])[C@@H](O)[C@H]2O)c(=O)[nH]1
- H(+) [hydron]: CHEBI:15378; formula H, charge 1; SMILES [H+]
Reaction SMILES (left to right): CC(C)=CCC/C(C)=C/CC/C(C)=C/CC/C(C)=C\CC/C(C)=C\CC/C(C)=C\CC/C(C)=C\CC/C(C)=C\CC/C(C)=C\CC/C(C)=C\CC/C(C)=C\COP(=O)([O-])OP(=O)([O-])O[C@H]1O[C@H](CO)[C@@H](O[C@@H]2O[C@H](CO)[C@@H](O)[C@H](O[C@H]3O[C@H](CO)[C@@H](O)[C@H](O)[C@@H]3O[C@@H]3O[C@H](C(=O)[O-])[C@@H](O)[C@H](O)[C@H]3O)[C@H]2O)[C@H](O)[C@H]1O.NC1=NC2=C(N=CN2[C@@H]2O[C@H](COP(=O)([O-])OP(=O)([O-])O[C@H]3O[C@H](CO)[C@@H](O)[C@H](O)[C@@H]3O)[C@@H](O)[C@H]2O)C(=O)N1>>CC(C)=CCC/C(C)=C/CC/C(C)=C/CC/C(C)=C\CC/C(C)=C\CC/C(C)=C\CC/C(C)=C\CC/C(C)=C\CC/C(C)=C\CC/C(C)=C\CC/C(C)=C\COP(=O)([O-])OP(=O)([O-])O[C@H]1O[C@H](CO)[C@@H](O[C@@H]2O[C@H](CO)[C@@H](O)[C@H](O[C@H]3O[C@H](CO)[C@@H](O)[C@H](O)[C@@H]3O[C@@H]3O[C@H](C(=O)[O-])[C@@H](O[C@@H]4O[C@H](CO)[C@@H](O)[C@H](O)[C@@H]4O)[C@H](O)[C@H]3O)[C@H]2O)[C@H](O)[C@H]1O.NC1=NC2=C(N=CN2[C@@H]2O[C@H](COP(=O)([O-])OP(=O)([O-])[O-])[C@@H](O)[C@H]2O)C(=O)N1.[H+]
Status: approved, chemically balanced.

Enzymes curated in Swiss-Prot (2 proteins, 2 organisms):
- Xanthomonas campestris pv. campestris: gumI (Q56775; experimental; PMID:21367879)
- Xanthomonas campestris pv. campestris (strain ATCC 33913 / DSM 3586 / NCPPB 528 / LMG 568 / P 25): gumI (Q8P804)

Literature: PMID:21367879, PMID:7683019, PMID:18854951, PMID:9537354

Enzyme classification: EC 2.4.1.251, GlcA-beta-(1->2)-D-Man-alpha-(1->3)-D-Glc-beta-(1->4)-D-Glc-alpha-1-diphospho-ditrans,octacis-undecaprenol 4-beta-mannosyltransferase
Cross-references: MetaCyc RXN-11789; KEGG R09734
Rhea entry RHEA:28306.
